MNXR188055: reaction in the MetaNetX namespace

Reaction: L-isoleucine-(+)-12-hydroxy-7-isojasmonate + 2 Reduced flavin + 2 O2 = 2 Flavin + (+)-7-epi-12-hydroxy-12-oxojasmonoyl-L-isoleucine + 3 H2O
Not balanced or not checked.
Compounds:
- L-isoleucine-(+)-12-hydroxy-7-isojasmonate (MNXM13561; chebi:136181), C18H28NO5, charge -1, SMILES CC[C@H](C)[C@H](NC(=O)C[C@H]1CCC(=O)[C@H]1C/C=C\CCO)C(=O)[O-]
- Reduced flavin (MNXM728242; seedM:cpd21035), C12H11N4O2*, charge 0, SMILES [*]N1C2=CC(C)=C(C)C=C2NC2C(=O)NC(=O)N=C21
- O2 (MNXM735438; chebi:15379), O2, charge 0, SMILES O=O
- Flavin (MNXM729101; seedM:cpd11630), C12H9N4O2*, charge 0, SMILES [*]N1C2=CC(C)=C(C)C=C2N=C2C(=O)NC(=O)N=C21
- (+)-7-epi-12-hydroxy-12-oxojasmonoyl-L-isoleucine (MNXM818387; metacycM:CPD-19812), C18H25NO6, charge -2, SMILES CC[C@H](C)[C@H](NC(=O)C[C@H]1CCC(=O)[C@H]1C/C=C\CC(=O)[O-])C(=O)[O-]
- H2O (WATER; mnx:WATER), H2O, charge 0, SMILES [H]O[H]

The same reaction in each source database:
- ModelSEED rxn48532: 2 O2 + 2 Reduced flavin + (3R, 7S)-12-OH-JA-Ile = 3 H2O + 3 H+ + 2 Flavin + (+)-7-epi-12-hydroxy-12-oxojasmonoyl-L-isoleucine
